A glycan

## Properties
* Mass: 2500.3 (Asn)
* Composition: (Fuc)1 (Gal)4 (GlcNAc)6 (Man)3 (Asn)1

This glycan is (Fuc)1 (Gal)4 (GlcNAc)6 (Man)3 (Asn)1.
KEGG glycan G03791

## Cross-references
* CCSD
* GlyTouCan: G11953VE
* JCGGDB: JCGG-STR028045
